formate oxidation to CO2 (MetaCyc pathway; reactions matched in BKMS-react)

1. formate + NAD+ = CO2 + NADH + H+
   enzyme: formate dehydrogenase (EC 1.17.1.9) [Saccharomyces cerevisiae S288C FDH1; Escherichia coli K-12 fdoG; Arabidopsis thaliana FDH1]
   note: natural substrates
   ids: KEGG R00519; MetaCyc 1.2.1.2-RXN; SABIO-RK 939; BRENDA BR29391
Gene names in square brackets are Swiss-Prot proteins with that EC number.